Pathway figure: Different signaling pathways in DCM
Paper: Oxidative stress signaling in the pathogenesis of diabetic cardiomyopathy and the potential therapeutic role of antioxidant naringenin. Nan Xu, et al. Redox Rep. 2023 Sep 25;28(1):2246720. PMC10538464, F2
Automatic matches of the figure's words to Homo sapiens gene names (unchecked): AGER, MOK, NFKB1, CD40, ARHGEF7, ASCC1, H3P40, RELA, SYT1, GORASP1, WNK1, KEAP1, GABPA, NFE2L2

Caption: The role of different signaling pathways in DCM. Diabetes induces the formation of AGEs, which can simultaneously induce the activation of NOXs, RAGE and NF-κB to induce the excessive production of ROS, followed by the enhancement of oxidative stress. The activation of NOXs, RAGE and NF-κB can also cause and inflammation and oxidative damage. Oxidative stress can cause cardiomyocyte injury, apoptosis, extracellular matrix accumulation, myocardial fibrosis, remodeling, and dysfunction, all of which are characteristic of DCM. Nrf2 signaling pathway to produce antioxidant factors such as SOD and NQO1 to reduce oxidative damage. AGEs: advanced glycosylation end products; RAGE: receptor for AGEs; NF-κB: nuclear factor kappa-light-chain-enhancer of activated B cells; NOX: NADPH oxidase; Nrf2: nuclear factor erythroid 2-related factor 2; ROS: reactive oxygen species; DCM: diabetic cardiomyopathy.
